Interaction between metabolism and histone acetylation and DNA/histone methylation
Metabolic Signaling into Chromatin Modifications in the Regulation of Gene Expression. Tian Gao, et al. Int J Mol Sci. 2018 Dec;19(12):4108. PMC6321258, F1

Interaction between metabolism and histone acetylation and DNA/histone methylation. Different nutrient substrates including glucose, fatty acids, amino acids and acetate lead to production of intermediary metabolites which play a role in protein acetylation. Acetyl-CoA derived from glucose, fatty acid or amino acid metabolism is the substrate for histone acetylation after conversion into citrate by TCA cycle and back to Acetyl-CoA in the cytoplasm by ACLY. Acetate is also a source of acetyl-CoA which leads to histone acetylation. Histone and DNA methylation depends on the dietary methionine which enters a cycle for conversion into SAM which is used as a donor of the methyl group. This leads to formation of SAH which is recycled back to methionine through methylation of homocysteine. PDC: Pyruvate Dehydrogenase Complex; ACLY: ATP-dependent Citrate Lyase; SAM: S-Adenosylmethionine; SAH: S-Adenosyl-Homocysteine; DNMTs, DNA N-Methyltransferase; MATs: Methionine Adenosyltransferase. Dashed arrows: multiple-step metabolic pathway; solid arrows: one-step metabolic reaction.

Possible Homo sapiens genes, matched automatically to the figure's text: PDC, ACLY, ACSS2
